Myricetin: A comprehensive review on its biological potentials
Myricetin: A comprehensive review on its biological potentials. Muhammad Imran, et al. Food Sci Nutr. 2021 Oct;9(10):5854-5868. PMC8498061, F2

Scheme of myricetin anticancer signaling pathway

Automatic matches of the figure's words to Homo sapiens gene names (unchecked): MTOR, EGF, HIRA, STAT3, EGFR
Automatic matches of the figure's words to Mus musculus gene names (unchecked): Mtor, Egf, Hira, Stat3, ap, Egfr
